MNXR184199: reaction in the MetaNetX namespace

Reaction: diphosphate + a 2-aminoisobutanoyl-[acp] + AMP = 2-aminoisobutanoate + ATP + ACP
Not balanced or not checked.

The same reaction in each source database:
- ModelSEED rxn41697: ATP + 2-Aminoisobutyric acid + ACP = PPi + AMP + CPD-17882
